Goffin2010_L_plantarum_Metabolism (BioModels MODEL1011090000): Putative
Organism: Lactiplantibacillus plantarum
1 reaction and 1 gene.

reaction | equation | compartment | EC | gene rule | PMID
AMANAPE: N acetylmannosamine 6 phoshpate epimerase | N Acetyl D mannosamine 6 phosphate -> N Acetyl D glucosamine 6 phosphate | cytosol | - | lp_3571 | -